EC 3.4.21.26: prolyl oligopeptidase (BRENDA) (part 7 of 10)

Sebela, M.; Rehulka, P.; Kabrt, J.; Rehulkova, H.; Ozdian, T.; Raus, M.; Franc, V.; Chmelik, J. Identification of N-glycosylation in prolyl endoprotease from Aspergillus niger and evaluation of the enzyme for its possible application in proteomics (2009), J. Mass Spectrom., 44, 1587-1595.
Organisms: Aspergillus niger
Protein: EPR (A2QR21)
Substrates and products: Z-Gly-Pro-4-nitroanilide + H2O -> Z-Gly-Pro + p-nitroaniline (assay at pH 5.0, 37°C)
Specific activity: 0.01 µmol/min/mg (purified enzyme)
Molecular weight: 63000 Da (SDS-PAGE)
pH optimum: 5 (assay at)
pH range: 4-4.5
Temperature optimum: 37 °C (assay at)
Thermal stability: 50 °C (30 min incubation time, no lose of enzyme activity)
Purification: 1.47fold after liquid chromatography, ionex column chromatography, gel chromatography
Names used: prolyl endoprotease; PsE

Lawandi, J.; Toumieux, S.; Seyer, V.; Campbell, P.; Thielges, S.; Juillerat-Jeanneret, L.; Moitessier, N. Constrained peptidomimetics reveal detailed geometric requirements of covalent prolyl oligopeptidase inhibitors (2009), J. Med. Chem., 52, 6672-6684.
Organisms: Homo sapiens
Substrates and products: Z-Gly-Pro-7-amido-4-methylcoumarin + H2O -> z-Gly-Pro + 7-amino-4-methylcoumarin
Inhibitors (-): benzyl [(2R)-1-[(2S)-2-cyanopyrrolidin-1-yl]-1-oxopropan-2-yl]carbamate (0.02 mM, more than 90% inhibition in extracts from brain-derived endothelial cells, extracts from astrocyte-derived cells and extracts from fibroblasts); benzyl [(2R,3R,7aS)-3-cyano-2-methyl-5-oxohexahydropyrrolo[2,1-b][1,3]oxazol-6-yl]carbamate (0.1 mM, 10-50% inhibition in extracts from astrocyte-derived cells and extracts from brain-derived endothelial cells, more than 50% inhibition in extracts from brain-derived endothelial cells); benzyl [(2S)-1-[(2S)-2-cyanopyrrolidin-1-yl]-1-oxopropan-2-yl]carbamate (0.02 mM, more than 90% inhibition in extracts from brain-derived endothelial cells, extracts from astrocyte-derived cells and extracts from fibroblasts); benzyl [(3R,6R,7aS)-3-cyano-5-oxohexahydropyrrolo[2,1-b][1,3]thiazol-6-yl]carbamate (0.02 mM, more than 90% inhibition in extracts from brain-derived endothelial cells, extracts from astrocyte-derived cells and extracts from fibroblasts); benzyl [(3R,6R,8aS)-3-cyano-5-oxohexahydro-5H-[1,3]thiazolo[3,2-a]pyridin-6-yl]carbamate (0.1 mM, more than 50% inhibition in extracts from astrocyte-derived cells, extracts from brain-derived endothelial cells and extracts from fibroblasts); benzyl [(3R,6S,7aS)-3-cyano-5-oxohexahydropyrrolo[2,1-b][1,3]thiazol-6-yl]carbamate (0.1 mM, 10-50% inhibition in extracts from astrocyte-derived cells and extracts from brain-derived endothelial cells, more than 50% inhibition in extracts from brain-derived endothelial cells); benzyl [(3R,6S,8aS)-3-cyano-5-oxohexahydro-5H-[1,3]thiazolo[3,2-a]pyridin-6-yl]carbamate (0.1 mM, more than 50% inhibition in extracts from astrocyte-derived cells, extracts from brain-derived endothelial cells and extracts from fibroblasts); benzyl [(3R,7aS)-3-cyano-5-oxohexahydropyrrolo[2,1-b][1,3]oxazol-6-yl]carbamate (0.1 mM, 10-50% inhibition in extracts from fibroblasts); benzyl [(3S,6R,7aR)-3-cyano-5-oxohexahydropyrrolo[2,1-b][1,3]thiazol-6-yl]carbamate (0.1 mM, 10-50% inhibition in extracts from astrocyte-derived cells and extracts from brain-derived endothelial cells, more than 50% inhibition in extracts from brain-derived endothelial cells); benzyl [(3S,6S,7aR)-3-cyano-5-oxohexahydropyrrolo[2,1-b][1,3]thiazol-6-yl]carbamate (0.1 mM, 10-50% inhibition in extracts from astrocyte-derived cells and brain-derived endothelial cells); benzyl [(4S,7S,8aS)-4-cyano-6-oxohexahydro-2H-pyrrolo[2,1-b][1,3]thiazin-7-yl]carbamate (0.1 mM, 10-50% inhibition in extracts from fibroblasts); benzyl [2-(2-cyanopiperidin-1-yl)-2-oxoethyl]carbamate (0.1 mM, 10-50% inhibition in extracts from brain-derived endothelial cells and extracts from fibroblasts, more than 50% inhibition in extracts from astrocyte-derived cells); benzyl [2-[(2R)-2-cyanopyrrolidin-1-yl]-2-oxoethyl]carbamate (0.02 mM, more than 90% inhibition in extracts from brain-derived endothelial cells, extracts from astrocyte-derived cells and extracts from fibroblasts); benzyl [2-[(2S)-2-cyanopyrrolidin-1-yl]-2-oxoethyl]carbamate (0.02 mM, more than 90% inhibition in extracts from brain-derived endothelial cells, extracts from astrocyte-derived cells and extracts from fibroblasts); Cbz-Pro-CN (0.1 mM, 10-50% inhibition in extracts from brain-derived endothelial cells); Cbz-Pro-NH2 (0.1 mM, 10-50% inhibition in extracts from astrocyte-derived cells and extracts from fibroblasts); methyl (3R,6R,7aS)-6-[[(benzyloxy)carbonyl]amino]-5-oxohexahydropyrrolo[2,1-b][1,3]thiazole-3-carboxylate (0.1 mM, 10-50% inhibition in extracts from fibroblasts); methyl (3R,6S,7aS)-6-[[(benzyloxy)carbonyl]amino]-5-oxohexahydropyrrolo[2,1-b][1,3]thiazole-3-carboxylate (0.1 mM, 10-50% inhibition in extracts from astrocyte-derived cells and extracts from fibroblasts)
Source tissue: endothelial cell line (HCEC); fibroblast (lung-derived and skin-derived); glioblastoma cell
Names used: POP; prolyl oligopeptidase

Lawandi, J.; Gerber-Lemaire, S.; Juillerat-Jeanneret, L.; Moitessier, N. Inhibitors of prolyl oligopeptidases for the therapy of human diseases: Defining diseases and inhibitors (2010), J. Med. Chem., 53, 3423-3438.
Organisms: Bos taurus, Canis lupus familiaris, Elizabethkingia meningoseptica, Homo sapiens, Mus musculus, Oryctolagus cuniculus, Rattus norvegicus, Sus scrofa
Protein: PREP (P23687) [Sus scrofa]
Natural substrates and products: angiotensin I + H2O -> ? [Mus musculus, Homo sapiens, Rattus norvegicus, Bos taurus, Oryctolagus cuniculus, Canis lupus familiaris, Elizabethkingia meningoseptica, Sus scrofa]; bradykinin + H2O -> ? [Mus musculus, Homo sapiens, Rattus norvegicus, Bos taurus, Oryctolagus cuniculus, Canis lupus familiaris, Elizabethkingia meningoseptica, Sus scrofa]; bradykinin potentiating peptide + H2O -> ? [Mus musculus, Homo sapiens, Rattus norvegicus, Bos taurus, Oryctolagus cuniculus, Canis lupus familiaris, Elizabethkingia meningoseptica, Sus scrofa]; Luliberin + H2O -> ? [Mus musculus, Homo sapiens, Rattus norvegicus, Bos taurus, Oryctolagus cuniculus, Canis lupus familiaris, Elizabethkingia meningoseptica, Sus scrofa]; melanotropin + H2O -> ? [Mus musculus, Homo sapiens, Rattus norvegicus, Bos taurus, Oryctolagus cuniculus, Canis lupus familiaris, Elizabethkingia meningoseptica, Sus scrofa]; neurotensin + H2O -> ? [Mus musculus, Homo sapiens, Rattus norvegicus, Bos taurus, Oryctolagus cuniculus, Canis lupus familiaris, Elizabethkingia meningoseptica, Sus scrofa]; oxytocin + H2O -> ? [Mus musculus, Homo sapiens, Rattus norvegicus, Bos taurus, Oryctolagus cuniculus, Canis lupus familiaris, Elizabethkingia meningoseptica, Sus scrofa]; Substance P + H2O -> ? [Mus musculus, Homo sapiens, Rattus norvegicus, Bos taurus, Oryctolagus cuniculus, Canis lupus familiaris, Elizabethkingia meningoseptica, Sus scrofa]; thyroliberin + H2O -> ? [Mus musculus, Homo sapiens, Rattus norvegicus, Bos taurus, Oryctolagus cuniculus, Canis lupus familiaris, Elizabethkingia meningoseptica, Sus scrofa]; tuftsin + H2O -> ? [Mus musculus, Homo sapiens, Rattus norvegicus, Bos taurus, Oryctolagus cuniculus, Canis lupus familiaris, Elizabethkingia meningoseptica, Sus scrofa]; Vasopressin + H2O -> ? [Mus musculus, Homo sapiens, Rattus norvegicus, Bos taurus, Oryctolagus cuniculus, Canis lupus familiaris, Elizabethkingia meningoseptica, Sus scrofa]
Inhibitors (-): (2S)-1-[1-(2,3-dihydro-1H-inden-2-ylacetyl)-L-prolyl]pyrrolidine-2-carbaldehyde [Canis lupus familiaris]; (2S)-1-[1-(2,3-dihydro-1H-inden-2-ylacetyl)-L-prolyl]pyrrolidine-2-carbonitrile [Canis lupus familiaris]; (2S)-1-[1-(3-[[(2S)-2-(cyclopentylcarbonyl)pyrrolidin-1-yl]carbonyl]benzoyl)-L-prolyl]pyrrolidine-2-carbonitrile [Sus scrofa]; (2S)-1-[1-(4-phenylbutanoyl)-L-prolyl]pyrrolidine-2-carbaldehyde [Sus scrofa]; (2S)-1-[1-(4-phenylbutanoyl)-L-prolyl]pyrrolidine-2-carbonitrile [Sus scrofa]; (6S)-1-chloro-3-[(4-fluorobenzyl)oxy]-6-(pyrrolidin-1-ylcarbonyl)-7,8-dihydropyrrolo[1,2-a]pyrazin-4(6H)-one [Homo sapiens]; 1,2-oxazolidin-2-yl[(2S,3aS,7aS)-1-[[(1R,2R)-2-phenylcyclopropyl]carbonyl]octahydro-1H-indol-2-yl]methanone [Rattus norvegicus]; 1-(cyclopent-1-en-1-ylcarbonyl)-N-(2-phenylethyl)-L-prolinamide [Sus scrofa]; 1-[(2R,5S)-2-(propan-2-yl)-5-(pyrrolidin-1-ylcarbonyl)pyrrolidin-1-yl]-4-(pyridin-3-yl)butan-1-one [Sus scrofa]; 1-[(2R,5S)-2-tert-butyl-5-(pyrrolidin-1-ylcarbonyl)pyrrolidin-1-yl]-4-phenylbutan-1-one [Sus scrofa]; 1-[(2S)-2-(pyrrolidin-1-ylcarbonyl)pyrrolidin-1-yl]-2-[(2R)-1,2,3,4-tetrahydronaphthalen-2-yl]ethanone [Canis lupus familiaris]; 1-[(2S)-2-(pyrrolidin-1-ylcarbonyl)pyrrolidin-1-yl]-2-[(2S)-1,2,3,4-tetrahydronaphthalen-2-yl]ethanone [Canis lupus familiaris]; 1-[(2S)-2-(pyrrolidin-1-ylcarbonyl)pyrrolidin-1-yl]-4-(thiophen-2-yl)butan-1-one [Canis lupus familiaris]; 1-[(2S)-2-(pyrrolidin-1-ylcarbonyl)pyrrolidin-1-yl]octan-1-one [Rattus norvegicus]; 1-[2-oxo-2-[(2S)-2-(pyrrolidin-1-ylcarbonyl)pyrrolidin-1-yl]ethyl]-3-phenylquinoxalin-2(1H)-one [Rattus norvegicus]; 1-[[(2S)-1-(4-phenylbutanoyl)pyrrolidin-2-yl]carbonyl]pyrrolidin-2-one [Canis lupus familiaris]; 2,3-dihydro-1H-inden-2-yl[(2S)-2-(pyrrolidin-1-ylcarbonyl)pyrrolidin-1-yl]methanone [Canis lupus familiaris]; 2,3-dihydro-1H-pyrrol-1-yl[(2S,3aS,7aS)-1-[[(1R,2R)-2-phenylcyclopropyl]carbonyl]octahydro-1H-indol-2-yl]methanone [Rattus norvegicus]; 2,5-dihydro-1H-pyrrol-1-yl[(2S,3aS,7aS)-1-[[(1R,2R)-2-phenylcyclopropyl]carbonyl]octahydro-1H-indol-2-yl]methanone [Rattus norvegicus]; 2-(2,3-dihydro-1H-inden-2-yl)-1-[(2S)-2-(pyrrolidin-1-ylcarbonyl)pyrrolidin-1-yl]ethanone [Canis lupus familiaris]; 2-[2-oxo-2-[(2S)-2-(pyrrolidin-1-ylcarbonyl)pyrrolidin-1-yl]ethyl]-1H-isoindole-1,3(2H)-dione [Rattus norvegicus]; 2-[2-[(2S)-4,4-difluoro-2-(pyrrolidin-1-ylcarbonyl)pyrrolidin-1-yl]-2-oxoethyl]-1H-isoindole-1,3(2H)-dione [Rattus norvegicus]; 3-(2,3-dihydro-1H-inden-2-yl)-1-[(2S)-2-(pyrrolidin-1-ylcarbonyl)pyrrolidin-1-yl]propan-1-one [Canis lupus familiaris]; 3-cyclohexyl-N-[(2S)-1-oxo-3-phenyl-1-[(2S)-2-(piperidin-1-ylcarbonyl)pyrrolidin-1-yl]propan-2-yl]propanamide [Sus scrofa]; 3-[3-oxo-3-[(2S)-2-(pyrrolidin-1-ylcarbonyl)pyrrolidin-1-yl]propyl]-5,5-diphenylimidazolidine-2,4-dione [Rattus norvegicus]; 4-(2,3-dihydro-1H-inden-2-yl)-1-[(2S)-2-(pyrrolidin-1-ylcarbonyl)pyrrolidin-1-yl]butan-1-one [Canis lupus familiaris]; 4-(4-chlorophenyl)-8-(ethoxycarbonyl)-5-methyl-2,3-dihydrofuro[3,2-c]quinolin-5-ium iodide [Homo sapiens]; 4-phenyl-1-[(2S)-2-(pyrrolidin-1-ylmethyl)pyrrolidin-1-yl]butan-1-one [Bos taurus]; 4-phenyl-1-[(2S)-2-[[(2S)-2-(1,3-thiazol-2-ylcarbonyl)pyrrolidin-1-yl]carbonyl]pyrrolidin-1-yl]butan-1-one [Sus scrofa]; 4-phenyl-1-[(3S)-3-(pyrrolidin-1-ylcarbonyl)-3,4-dihydroisoquinolin-2(1H)-yl]butan-1-one [Homo sapiens]; 4-phenyl-1-[(4R)-4-(1,3-thiazolidin-3-ylcarbonyl)-1,3-thiazolidin-3-yl]butan-1-one [Canis lupus familiaris]; 4-phenyl-1-[(4S)-4-(1,3-thiazolidin-3-ylcarbonyl)-1,3-thiazolidin-3-yl]butan-1-one [Canis lupus familiaris]; 4-phenyl-1-[2-(pyrrolidin-1-ylcarbonyl)cyclopent-1-en-1-yl]butan-1-one [Sus scrofa]; 4-phenyl-1-[5-(pyrrolidin-1-ylcarbonyl)cyclopent-1-en-1-yl]butan-1-one [Sus scrofa]; 9H-fluoren-9-ylmethyl [(2S)-5-carbamimidamido-1-[(2S)-2-cyanopyrrolidin-1-yl]-1-oxopentan-2-yl]carbamate [Mus musculus]; Baicalin [Homo sapiens]; benzyl (1S,2S)-2-[[(2S)-2-formylpyrrolidin-1-yl]carbonyl]cyclohexanecarboxylate [Mus musculus]; benzyl (2S)-2-(1,3-oxazolidin-3-ylcarbonyl)pyrrolidine-1-carboxylate [Bos taurus]
Inhibitors (-): benzyl (2S)-2-(1,3-thiazolidin-3-ylcarbonyl)pyrrolidine-1-carboxylate [Bos taurus]; benzyl (2S)-2-(pyrrolidin-1-ylcarbonyl)pyrrolidine-1-carboxylate [Bos taurus]; benzyl (2S)-2-[(1-oxido-1,3-thiazolidin-3-yl)carbonyl]pyrrolidine-1-carboxylate [Bos taurus]; benzyl (2S)-2-[[(2S)-2-(hydroxymethyl)pyrrolidin-1-yl]carbonyl]pyrrolidine-1-carboxylate [Bos taurus, Homo sapiens]; benzyl (2S)-2-[[(2S)-2-formylpyrrolidin-1-yl]carbonyl]-2,3-dihydro-1H-indole-1-carboxylate [Mus musculus]; benzyl (2S)-2-[[(2S)-2-formylpyrrolidin-1-yl]carbonyl]-5-oxopyrrolidine-1-carboxylate [Bos taurus]; benzyl (2S)-2-[[(2S)-2-formylpyrrolidin-1-yl]carbonyl]pyrrolidine-1-carboxylate [Bos taurus, Elizabethkingia meningoseptica, Mus musculus, Oryctolagus cuniculus]; benzyl [(3R,6R,7aS)-3-cyano-5-oxohexahydropyrrolo[2,1-b][1,3]thiazol-6-yl]carbamate [Homo sapiens]; benzyl [2-[(2S)-2-(chloroacetyl)pyrrolidin-1-yl]-2-oxoethyl]carbamate [Bos taurus]; Berberine [Homo sapiens]; JTP-4819 [Rattus norvegicus]; N-[(2S)-1-[(2S)-2-formylpyrrolidin-1-yl]-3-methyl-1-oxobutan-2-yl]-4-phenylbutanamide [Bos taurus]; N-[(2S)-3-methyl-1-oxo-1-[(2S)-2-(piperidin-1-ylcarbonyl)pyrrolidin-1-yl]butan-2-yl]-3-phenoxybenzamide [Sus scrofa]; ONO-1603 [Rattus norvegicus]; SUAM-1221 [Bos taurus, Canis lupus familiaris, Mus musculus, Rattus norvegicus, Sus scrofa]; tert-butyl (2S)-2-(pyrrolidin-1-ylcarbonyl)pyrrolidine-1-carboxylate [Sus scrofa]; tert-butyl [(2S)-3-methyl-1-(1,3-thiazolidin-3-yl)-1-thioxobutan-2-yl]carbamate [Homo sapiens]; UAMC-00021 [Sus scrofa]; Y-29794 [Rattus norvegicus]; ZTTA [Rattus norvegicus]; [(1R,2R)-2-phenylcyclopropyl][(2S,3aS,7aS)-2-(1,3-thiazolidin-3-ylcarbonyl)octahydro-1H-indol-1-yl]methanone [Homo sapiens]; [(1R,2R)-2-phenylcyclopropyl][(2S,3aS,7aS)-2-(1H-pyrrol-1-ylcarbonyl)octahydro-1H-indol-1-yl]methanone [Rattus norvegicus]; [(1R,2R)-2-phenylcyclopropyl][(2S,3aS,7aS)-2-(pyrrolidin-1-ylcarbonyl)octahydro-1H-indol-1-yl]methanone [Rattus norvegicus]; [(1R,2R)-2-phenylcyclopropyl][(3S)-3-(pyrrolidin-1-ylcarbonyl)-2-azabicyclo[2.2.2]oct-2-yl]methanone [Rattus norvegicus]; [(2R)-1-[N-(2,5-dichlorobenzoyl)glycyl]pyrrolidin-2-yl]boronic acid [Homo sapiens]
Ki: for benzyl (2S)-2-(pyrrolidin-1-ylcarbonyl)pyrrolidine-1-carboxylate (brain, value between 0.0021 and 0.0024 mM) [Bos taurus]; for benzyl (2S)-2-[[(2S)-2-formylpyrrolidin-1-yl]carbonyl]pyrrolidine-1-carboxylate (brain, value between 0.21 and 5 nM) [Bos taurus]; for benzyl (2S)-2-(1,3-thiazolidin-3-ylcarbonyl)pyrrolidine-1-carboxylate (brain, value between 39 and 110 nM) [Bos taurus]; 0.00000035 mM for benzyl (2S)-2-[[(2S)-2-formylpyrrolidin-1-yl]carbonyl]pyrrolidine-1-carboxylate (brain) [Mus musculus]; 0.00000036 mM for (2S)-1-[1-(3-[[(2S)-2-(cyclopentylcarbonyl)pyrrolidin-1-yl]carbonyl]benzoyl)-L-prolyl]pyrrolidine-2-carbonitrile (brain) [Sus scrofa]; 0.0000005 mM for benzyl (2S)-2-[[(2S)-2-formylpyrrolidin-1-yl]carbonyl]pyrrolidine-1-carboxylate [Elizabethkingia meningoseptica]; 0.00000095 mM for Y-29794 (rat cortex) [Rattus norvegicus]; 0.0000015 mM for [(1R,2R)-2-phenylcyclopropyl][(2S,3aS,7aS)-2-(1,3-thiazolidin-3-ylcarbonyl)octahydro-1H-indol-1-yl]methanone [Homo sapiens]; 0.0000022 mM for [(2R)-1-[N-(2,5-dichlorobenzoyl)glycyl]pyrrolidin-2-yl]boronic acid [Homo sapiens]; 0.0000024 mM for benzyl (2S)-2-[[(2S)-2-formylpyrrolidin-1-yl]carbonyl]-2,3-dihydro-1H-indole-1-carboxylate (brain) [Mus musculus]; 0.000003 mM for benzyl (1S,2S)-2-[[(2S)-2-formylpyrrolidin-1-yl]carbonyl]cyclohexanecarboxylate (brain) [Mus musculus]; 0.0000034 mM for benzyl (2S)-2-[[(2S)-2-formylpyrrolidin-1-yl]carbonyl]-5-oxopyrrolidine-1-carboxylate (brain) [Bos taurus]; 0.000012 mM for ONO-1603 (rat cortex) [Rattus norvegicus]; 0.000014 mM for benzyl (2S)-2-[[(2S)-2-formylpyrrolidin-1-yl]carbonyl]pyrrolidine-1-carboxylate (brain) [Oryctolagus cuniculus]; 0.000033 mM for 9H-fluoren-9-ylmethyl [(2S)-5-carbamimidamido-1-[(2S)-2-cyanopyrrolidin-1-yl]-1-oxopentan-2-yl]carbamate (brain) [Mus musculus]; 0.0002 mM for benzyl [(3R,6R,7aS)-3-cyano-5-oxohexahydropyrrolo[2,1-b][1,3]thiazol-6-yl]carbamate (human brain) [Homo sapiens]; 0.00161 mM for benzyl (2S)-2-[(1-oxido-1,3-thiazolidin-3-yl)carbonyl]pyrrolidine-1-carboxylate (brain) [Bos taurus]; 0.0029 mM for benzyl (2S)-2-(1,3-oxazolidin-3-ylcarbonyl)pyrrolidine-1-carboxylate (brain) [Bos taurus]; 0.0029 mM for ZTTA (rat brain) [Rattus norvegicus]; 0.00554 mM for tert-butyl [(2S)-3-methyl-1-(1,3-thiazolidin-3-yl)-1-thioxobutan-2-yl]carbamate (human placenta) [Homo sapiens]; 0.042 mM for benzyl (2S)-2-[[(2S)-2-(hydroxymethyl)pyrrolidin-1-yl]carbonyl]pyrrolidine-1-carboxylate (brain) [Bos taurus]; 0.07 mM for benzyl [2-[(2S)-2-(chloroacetyl)pyrrolidin-1-yl]-2-oxoethyl]carbamate (brain) [Bos taurus]
IC50: 0.000000023 mM for (2S)-1-[1-(4-phenylbutanoyl)-L-prolyl]pyrrolidine-2-carbonitrile [Sus scrofa]; 0.00000045 mM for (2S)-1-[1-(2,3-dihydro-1H-inden-2-ylacetyl)-L-prolyl]pyrrolidine-2-carbaldehyde (brain) [Canis lupus familiaris]; 0.00000081 mM for 2-[2-[(2S)-4,4-difluoro-2-(pyrrolidin-1-ylcarbonyl)pyrrolidin-1-yl]-2-oxoethyl]-1H-isoindole-1,3(2H)-dione (rat brain) [Rattus norvegicus]; 0.00000083 mM for JTP-4819 (rat brain) [Rattus norvegicus]; 0.00000088 mM for 1-[2-oxo-2-[(2S)-2-(pyrrolidin-1-ylcarbonyl)pyrrolidin-1-yl]ethyl]-3-phenylquinoxalin-2(1H)-one (rat brain) [Rattus norvegicus]; 0.00000105 mM for N-[(2S)-3-methyl-1-oxo-1-[(2S)-2-(piperidin-1-ylcarbonyl)pyrrolidin-1-yl]butan-2-yl]-3-phenoxybenzamide (kidney) [Sus scrofa]; 0.00000107 mM for 3-cyclohexyl-N-[(2S)-1-oxo-3-phenyl-1-[(2S)-2-(piperidin-1-ylcarbonyl)pyrrolidin-1-yl]propan-2-yl]propanamide (kidney) [Sus scrofa]; 0.0000012 mM for 1-[(2R,5S)-2-tert-butyl-5-(pyrrolidin-1-ylcarbonyl)pyrrolidin-1-yl]-4-phenylbutan-1-one (brain) [Sus scrofa]; 0.0000012 mM for (2S)-1-[1-(2,3-dihydro-1H-inden-2-ylacetyl)-L-prolyl]pyrrolidine-2-carbonitrile (brain) [Canis lupus familiaris]; 0.0000012 mM for [(1R,2R)-2-phenylcyclopropyl][(2S,3aS,7aS)-2-(pyrrolidin-1-ylcarbonyl)octahydro-1H-indol-1-yl]methanone (rat cortex) [Rattus norvegicus]; 0.0000013 mM for 4-phenyl-1-[5-(pyrrolidin-1-ylcarbonyl)cyclopent-1-en-1-yl]butan-1-one (brain) [Sus scrofa]; 0.0000016 mM for UAMC-00021 [Sus scrofa]; 0.000002 mM for 1,2-oxazolidin-2-yl[(2S,3aS,7aS)-1-[[(1R,2R)-2-phenylcyclopropyl]carbonyl]octahydro-1H-indol-2-yl]methanone (rat cortex) [Rattus norvegicus]; 0.0000021 mM for 1-[(2R,5S)-2-(propan-2-yl)-5-(pyrrolidin-1-ylcarbonyl)pyrrolidin-1-yl]-4-(pyridin-3-yl)butan-1-one (brain) [Sus scrofa]; 0.0000022 mM for SUAM-1221 (brain) [Sus scrofa]; 0.0000023 mM for [(1R,2R)-2-phenylcyclopropyl][(2S,3aS,7aS)-2-(1H-pyrrol-1-ylcarbonyl)octahydro-1H-indol-1-yl]methanone (rat cortex) [Rattus norvegicus]; 0.0000024 mM for 2,5-dihydro-1H-pyrrol-1-yl[(2S,3aS,7aS)-1-[[(1R,2R)-2-phenylcyclopropyl]carbonyl]octahydro-1H-indol-2-yl]methanone (rat cortex) [Rattus norvegicus]; 0.0000027 mM for 2,3-dihydro-1H-pyrrol-1-yl[(2S,3aS,7aS)-1-[[(1R,2R)-2-phenylcyclopropyl]carbonyl]octahydro-1H-indol-2-yl]methanone (rat cortex) [Rattus norvegicus]; 0.000003 mM for 2-[2-oxo-2-[(2S)-2-(pyrrolidin-1-ylcarbonyl)pyrrolidin-1-yl]ethyl]-1H-isoindole-1,3(2H)-dione (rat brain) [Rattus norvegicus]; 0.0000042 mM for N-[(2S)-1-[(2S)-2-formylpyrrolidin-1-yl]-3-methyl-1-oxobutan-2-yl]-4-phenylbutanamide (brain) [Bos taurus]; 0.0000047 mM for SUAM-1221 (brain) [Mus musculus]; 0.000005 mM for 4-phenyl-1-[(2S)-2-[[(2S)-2-(1,3-thiazol-2-ylcarbonyl)pyrrolidin-1-yl]carbonyl]pyrrolidin-1-yl]butan-1-one (kidney) [Sus scrofa]; 0.000005 mM for [(1R,2R)-2-phenylcyclopropyl][(3S)-3-(pyrrolidin-1-ylcarbonyl)-2-azabicyclo[2.2.2]oct-2-yl]methanone (rat cortex) [Rattus norvegicus]; 0.0000054 mM for 1-[(2S)-2-(pyrrolidin-1-ylcarbonyl)pyrrolidin-1-yl]-2-[(2S)-1,2,3,4-tetrahydronaphthalen-2-yl]ethanone (brain) [Canis lupus familiaris]; 0.0000072 mM for SUAM-1221 (rat brain) [Rattus norvegicus]; 0.0000087 mM for (2S)-1-[1-(4-phenylbutanoyl)-L-prolyl]pyrrolidine-2-carbaldehyde (kidney) [Sus scrofa]; 0.00001 mM for 2-(2,3-dihydro-1H-inden-2-yl)-1-[(2S)-2-(pyrrolidin-1-ylcarbonyl)pyrrolidin-1-yl]ethanone (brain) [Canis lupus familiaris]; 0.000012 mM for (6S)-1-chloro-3-[(4-fluorobenzyl)oxy]-6-(pyrrolidin-1-ylcarbonyl)-7,8-dihydropyrrolo[1,2-a]pyrazin-4(6H)-one [Homo sapiens]; 0.00002 mM for 1-[(2S)-2-(pyrrolidin-1-ylcarbonyl)pyrrolidin-1-yl]octan-1-one (rat brain) [Rattus norvegicus]; 0.000021 mM for 4-phenyl-1-[(4R)-4-(1,3-thiazolidin-3-ylcarbonyl)-1,3-thiazolidin-3-yl]butan-1-one (brain) [Canis lupus familiaris]; 0.000029 mM for tert-butyl (2S)-2-(pyrrolidin-1-ylcarbonyl)pyrrolidine-1-carboxylate (brain) [Sus scrofa]; 0.000034 mM for 1-[(2S)-2-(pyrrolidin-1-ylcarbonyl)pyrrolidin-1-yl]-4-(thiophen-2-yl)butan-1-one (brain) [Canis lupus familiaris]; 0.000036 mM for 3-(2,3-dihydro-1H-inden-2-yl)-1-[(2S)-2-(pyrrolidin-1-ylcarbonyl)pyrrolidin-1-yl]propan-1-one (brain) [Canis lupus familiaris]
IC50: 0.000041 mM for 3-[3-oxo-3-[(2S)-2-(pyrrolidin-1-ylcarbonyl)pyrrolidin-1-yl]propyl]-5,5-diphenylimidazolidine-2,4-dione (rat brain) [Rattus norvegicus]; 0.000054 mM for 1-[(2S)-2-(pyrrolidin-1-ylcarbonyl)pyrrolidin-1-yl]-2-[(2R)-1,2,3,4-tetrahydronaphthalen-2-yl]ethanone (brain) [Canis lupus familiaris]; 0.00006 mM for 4-(2,3-dihydro-1H-inden-2-yl)-1-[(2S)-2-(pyrrolidin-1-ylcarbonyl)pyrrolidin-1-yl]butan-1-one (brain) [Canis lupus familiaris]; 0.000076 mM for SUAM-1221 (brain) [Canis lupus familiaris]; 0.00011 mM for 1-(cyclopent-1-en-1-ylcarbonyl)-N-(2-phenylethyl)-L-prolinamide (brain) [Sus scrofa]; 0.00023 mM for 4-phenyl-1-[2-(pyrrolidin-1-ylcarbonyl)cyclopent-1-en-1-yl]butan-1-one (brain) [Sus scrofa]; 0.00052 mM for 2,3-dihydro-1H-inden-2-yl[(2S)-2-(pyrrolidin-1-ylcarbonyl)pyrrolidin-1-yl]methanone (brain) [Canis lupus familiaris]; 0.00055 mM for 4-phenyl-1-[(3S)-3-(pyrrolidin-1-ylcarbonyl)-3,4-dihydroisoquinolin-2(1H)-yl]butan-1-one [Homo sapiens]; 0.0021 mM for SUAM-1221 (brain) [Bos taurus]; 0.0123 mM for Baicalin [Homo sapiens]; 0.014 mM for benzyl (2S)-2-[[(2S)-2-(hydroxymethyl)pyrrolidin-1-yl]carbonyl]pyrrolidine-1-carboxylate (human peripheral blood mononuclear cells) [Homo sapiens]; 0.0571 mM for 1-[[(2S)-1-(4-phenylbutanoyl)pyrrolidin-2-yl]carbonyl]pyrrolidin-2-one (brain) [Canis lupus familiaris]; 0.065 mM for 4-(4-chlorophenyl)-8-(ethoxycarbonyl)-5-methyl-2,3-dihydrofuro[3,2-c]quinolin-5-ium iodide [Homo sapiens]; 0.102 mM for 4-phenyl-1-[(4S)-4-(1,3-thiazolidin-3-ylcarbonyl)-1,3-thiazolidin-3-yl]butan-1-one (brain) [Canis lupus familiaris]; 0.145 mM for Berberine [Homo sapiens]; 1 mM for 4-phenyl-1-[(2S)-2-(pyrrolidin-1-ylmethyl)pyrrolidin-1-yl]butan-1-one (brain, value above) [Bos taurus]
Function: physiological function (participates in several aspects and functions of the central nervous system, including learning, memory, mood, hypertension and eating, and in some neurodegenerative diseases such as Alzheimer`s and Parkinson`s diseases) [Mus musculus, Homo sapiens, Rattus norvegicus, Bos taurus, Oryctolagus cuniculus, Canis lupus familiaris, Sus scrofa]
Source tissue: brain (high expression) [Mus musculus, Homo sapiens, Rattus norvegicus, Bos taurus, Oryctolagus cuniculus, Canis lupus familiaris, Sus scrofa]; brain cortex cell line [Rattus norvegicus]; kidney [Sus scrofa]; peripheral blood mononuclear cell [Homo sapiens]; placenta [Homo sapiens]
Application: medicine (potential target in cognitive function, memory and neurodegenerative disorders) [Homo sapiens]
Names used: POP [Mus musculus, Homo sapiens, Rattus norvegicus, Bos taurus, Oryctolagus cuniculus, Canis lupus familiaris, Elizabethkingia meningoseptica, Sus scrofa]; prolyl oligopeptidase [Mus musculus, Homo sapiens, Rattus norvegicus, Bos taurus, Oryctolagus cuniculus, Canis lupus familiaris, Elizabethkingia meningoseptica, Sus scrofa]

OReilly, P.J.; Hardison, M.T.; Jackson, P.L.; Xu, X.; Snelgrove, R.J.; Gaggar, A.; Galin, F.S.; Blalock, J.E. Neutrophils contain prolyl endopeptidase and generate the chemotactic peptide, PGP, from collagen (2009), J. Neuroimmunol., 217, 51-54.
Organisms: Homo sapiens
Substrates and products: collagen + H2O -> N-acetyl-Pro-Gly-Pro + ? (after enzyme activation with LPS); collagen + H2O -> Pro-Gly-Pro + ? (after enzyme activation with LPS); Z-Gly-Pro-4-nitroanilide + H2O -> Z-Gly-Pro + p-nitroaniline (assay at 37°C)
Activators (+): LPS
Source tissue: neutrophil; peripheral blood cell
Subunits: monomer
Molecular weight: 75000 Da (SDS-PAGE)
Temperature optimum: 37 °C (assay at)
Names used: prolyl endopeptidase

Tenorio-Laranga, J.; Coret-Ferrer, F.; Casanova-Estruch, B.; Burgal, M.; Garcia-Horsman, J.A. Prolyl oligopeptidase is inhibited in relapsing-remitting multiple sclerosis (2010), J. Neuroinflammation, 7, 23.
Organisms: Homo sapiens, Sus scrofa
Substrates and products: Z-Gly-Pro-7-amido-4-methylcoumarin -> Z-Gly-Pro + 7-amino-4-methylcoumarin (assay at pH 7.0, 30°C) [Sus scrofa]; Z-Gly-Pro-7-amido-4-methylcoumarin + H2O -> z-Gly-Pro + 7-amino-4-methylcoumarin (assay at pH 7.0, 30°C) [Homo sapiens]
Activators (+): decrease in enzyme activity in plasma of relapsing remitting multiple sclerose patients [Homo sapiens]
Inhibitors (-): Z-Pro-prolinal [Homo sapiens]
Function: physiological function (implicated in neurodegeneration and in modulation of the inflammatory response) [Homo sapiens]
Source tissue: brain [Sus scrofa]; plasma [Homo sapiens]
pH optimum: 7 (assay at) [Homo sapiens, Sus scrofa]
Temperature optimum: 30 °C (assay at) [Homo sapiens, Sus scrofa]
Purification: partial, ion exchange chromatography [Sus scrofa]
Names used: POP [Homo sapiens, Sus scrofa]; prolyl oligopeptidase [Homo sapiens, Sus scrofa]

Bastos, I.M.; Motta, F.N.; Charneau, S.; Santana, J.M.; Dubost, L.; Augustyns, K.; Grellier, P. Prolyl oligopeptidase of Trypanosoma brucei hydrolyzes native collagen, peptide hormones and is active in the plasma of infected mice (2010), Microbes Infect., 12, 457-66.
Organisms: Trypanosoma brucei brucei
Protein: pop (Q6HA27)
Substrates and products: beta-endorphin + h2O -> Tyr-Gly-Gly-Phe-Met-Thr-Ser-Glu-Lys-Ser-Gln-Thr-Pro + Leu-Val-Thr-Leu-Phe-Lys-Asn-Ala + Ile-Ile-Lys-Asn-Ala + Tyr-Lys-Lys-Gly-Glu; bradykinin + H2O -> Arg-Pro-Pro + Gly-Phe-Ser-Pro + Phe-Arg; collagen I + H2O -> ? (assay at pH 8.0, 37°C); GnRH + H2O -> pGlu-His-Trp-Ser-Tyr-Gly-Leu-Arg-Pro + Gly-NH2; N-Suc-Ala-Ala-Ala-7-amido-4-methylcoumarin + H2O -> N-Suc-Ala-Ala-Ala + 7-amino-4-methylcoumarin (assay at pH 7.5, 25°C); N-Suc-Gly-Pro-7-amido-4-methylcoumarin + H2O -> N-Suc-Gly-Pro + 7-amino-4-methylcoumarin (assay at pH 7.5, 25°C); N-Suc-Gly-Pro-Leu-Gly-Pro-7-amido-4-methylcoumarin + H2O -> N-Suc-Gly-Pro-Leu-Gly-Pro + 7-amino-4-methylcoumarin (assay at pH 7.5, 25°C); neurotensin + H2O -> pGlu-Leu-Tyr-Glu-Asn-Lys-Pro + Arg-Arg-Pro + Tyr-Ile-Leu; TRH + H2O -> L-pyroglutamyl-L-histidyl-L-proline + NH3
Activators (+): DTT (in presence of DTT about 6fold higher catalytic efficiency of the enzyme)
Inhibitors (-): (3S)-N-benzyl-3-[[(2S)-2-(chloroacetyl)pyrrolidin-1-yl]carbonyl]-3,4-dihydroisoquinoline-2(1H)-carboxamide; AEBSF (1 mM, 12% inhibition); benzamidine (1 mM, 7.2% inhibition); benzyl (2S)-2-([(2S)-2-[(5-phenyl-4,5-dihydro-1,2-oxazol-3-yl)carbonyl]pyrrolidin-1-yl]carbonyl)pyrrolidine-1-carboxylate; benzyl (2S)-2-[[(2S)-2-([5-[(benzyloxy)methyl]-1,2-oxazol-3-yl]carbonyl)pyrrolidin-1-yl]carbonyl]pyrrolidine-1-carboxylate; benzyl (2S)-2-[[(2S)-2-([5-[(benzyloxy)methyl]-4,5-dihydro-1,2-oxazol-3-yl]carbonyl)pyrrolidin-1-yl]carbonyl]pyrrolidine-1-carboxylate; DFP (0.1 mM, 100% inhibition); leupeptin (0.1 mM, 46.2% inhibition); PCMB (0.1 mM, 98% inhibition); PMSF (1 mM, 18% inhibition); TLCK (0.1 mM, 73.2% inhibition); TPCK (0.1 mM, 91.1% inhibition)
IC50: 0.00000034 mM for benzyl (2S)-2-([(2S)-2-[(5-phenyl-4,5-dihydro-1,2-oxazol-3-yl)carbonyl]pyrrolidin-1-yl]carbonyl)pyrrolidine-1-carboxylate; 0.0000014 mM for benzyl (2S)-2-[[(2S)-2-([5-[(benzyloxy)methyl]-4,5-dihydro-1,2-oxazol-3-yl]carbonyl)pyrrolidin-1-yl]carbonyl]pyrrolidine-1-carboxylate; 0.000002 mM for (3S)-N-benzyl-3-[[(2S)-2-(chloroacetyl)pyrrolidin-1-yl]carbonyl]-3,4-dihydroisoquinoline-2(1H)-carboxamide; 0.0000021 mM for benzyl (2S)-2-[[(2S)-2-([5-[(benzyloxy)methyl]-1,2-oxazol-3-yl]carbonyl)pyrrolidin-1-yl]carbonyl]pyrrolidine-1-carboxylate
KM: 0.01521 mM for N-Suc-Gly-Pro-Leu-Gly-Pro-7-amido-4-methylcoumarin (in absence of DTT); 0.04413 mM for N-Suc-Gly-Pro-Leu-Gly-Pro-7-amido-4-methylcoumarin (in presence of DTT)
kcat/KM: 33 mM-1 s-1 for N-Suc-Gly-Pro-Leu-Gly-Pro-7-amido-4-methylcoumarin (in absence of DTT); 209 mM-1 s-1 for N-Suc-Gly-Pro-Leu-Gly-Pro-7-amido-4-methylcoumarin (in presence of DTT)
Function: physiological function (important role in host interactions)
Source tissue: procyclic form
Molecular weight: 77600 Da (SDS-PAGE)
pH optimum: 7.5 (assay at)
pH range: 7.5-8
Temperature optimum: 25 °C (assay at)
pH stability: 6-9 (16% enzyme activity at pH 6.0, 62% enzyme activity at pH 9.0)
Cloning: expression in Escherichia coli
Application: medicine (involvement in pathogenesis of sleeping sickness suggested)
Names used: POP Tb; prolyl oligopeptidase

Perroud, B.; Alvarado, R.; Espinal, G.; Morado, A.; Phinney, B.; Warden, C. In vivo multiplex quantitative analysis of 3 forms of alpha melanocyte stimulating hormone in pituitary of prolyl endopeptidase deficient mice (2009), Mol. Brain, 2, 14.
Organisms: Mus musculus
Substrates and products: alpha-MSH(1-13) + H2O -> alpha-MSH(1-12) + Pro (increased ratio between substrate and product in pituitaries of prolyl endopeptidase deficient mice compared to wild type mice)
Source tissue: pituicyte
Names used: PREP; proly endopeptidase

Comellas, G.; Kaczmarska, Z.; Tarragó, T.; Teixidó, M.; Giralt, E. Exploration of the one-bead one-compound methodology for the design of prolyl oligopeptidase substrates (2009), PLoS ONE, 4, e6222.
Organisms: Sus scrofa
Substrates and products: AbzGFGPFGF(p-NO2)A-NH2 + H2O -> AbzGFGP + FGF(p-NO2)A-NH2 (assay at pH 8.0, 37°C, reaction stopped by heating at 95°C for 5 min); H-(O2Oc)2-K(Abz)GFGPFGF(p-NO2)A-NH2 + H2O -> ? (assay at pH 8.0, 37°C, reaction stopped by heating at 95°C for 5 min); H-Abz-GFGP-OH + H2O -> ? (assay at pH 8.0, 37°C, reaction stopped by heating at 95°C for 5 min); H-Abz-GFGPFGF(p-NO2)A-NH2 + H2O -> ? (assay at pH 8.0, 37°C, reaction stopped by heating at 95°C for 5 min); H-F(p-NO2)GFGP-OH + H2O -> ? (assay at pH 8.0, 37°C, reaction stopped by heating at 95°C for 5 min); H-F(p-NO2)GFGPFGK(Abz)A-(O2Oc)-HMBA-PEGA + H2O -> H-F(p-NO2)GFGP + FGK(Abz)A-(O2Oc)-HMBA-PEGA (assay at pH 8.0, 37°C, reaction stopped by heating at 95°C for 5 min); H-F(p-NO2)GFGPFGK(Abz)A-(O2Oc)-NH2 + H2O -> H-F(p-NO2)GFGP + FGK(Abz)A-(O2Oc)-NH2 (assay at pH 8.0, 37°C, reaction stopped by heating at 95°C for 5 min); H-F(p-NO2)GFGPFGK(Abz)A-(O2Oc)2-HMBA-PEGA + H2O -> H-F(p-NO2)GFGP + FGK(Abz)A-(O2Oc)2-HMBA-PEGA (assay at pH 8.0, 37°C, reaction stopped by heating at 95°C for 5 min); H-F(p-NO2)GFGPFGK(Abz)A-(O2Oc)2-NH2 + H2O -> H-F(p-NO2)GFGP + FGK(Abz)A-(O2Oc)2-NH2 (assay at pH 8.0, 37°C, reaction stopped by heating at 95°C for 5 min); H-F(p-NO2)GFGPFGK(Abz)A-HMBA-PEGA + H2O -> H-F(p-NO2)GFGP + FGK(Abz)A-HMBA-PEGA (assay at pH 8.0, 37°C, reaction stopped by heating at 95°C for 5 min); H-F(p-NO2)GFGPFGK(Abz)A-NH2 + H2O -> H-F(p-NO2)GFGP + FGK(Abz)A-NH2 (assay at pH 8.0, 37°C, reaction stopped by heating at 95°C for 5 min); H-FGF(p-NO2)A-NH2 + H2O -> ? (assay at pH 8.0, 37°C, reaction stopped by heating at 95°C for 5 min); H-K(Abz)-GFGPFGF(p-NO2)A-NH2 + H2O -> ? (assay at pH 8.0, 37°C, reaction stopped by heating at 95°C for 5 min); H-O2Oc-K(Abz)-GFGPFGF(p-NO2)A-NH2 + H2O -> ? (assay at pH 8.0, 37°C, reaction stopped by heating at 95°C for 5 min); PEGA(O2Oc)2-K(Abz)GFGPFGF(p-NO2)A-NH2 + H2O -> ? (assay at pH 8.0, 37°C, reaction stopped by heating at 95°C for 5 min); PEGA-K(ABz)-GFGPFGF(p-NO2)A-NH2 + H2O -> ? (assay at pH 8.0, 37°C, reaction stopped by heating at 95°C for 5 min); PEGA-O2Oc-K(Abz)GFGPFGF(p-NO2)A-NH2 + H2O -> ? (assay at pH 8.0, 37°C, reaction stopped by heating at 95°C for 5 min)
Inhibitors (-): Z-proline prolinal
Function: malfunction (enzyme associated with schizophrenia, bipolar affective disorder and related neuropsychiatric disorders)
Source tissue: brain
pH optimum: 8 (assay at)
Temperature optimum: 37 °C (assay at)
Purification: more than 90% purity
Names used: prolyl oligopeptidase